Caption: Working model of enhanced phrenic pLTF in end-stage SOD1G93A rats. pLTF is regulated by Gq-protein-coupled (5-HT2) or Gs-protein-coupled (5-HT7 and A2A) metabotropic receptors (activating the Q and S pathways, respectively). We speculate that 5-HT2 receptor activation induces new BDNF synthesis and MEK/ERK activation, whereas 5-HT7 or A2A receptor activation induces new TrkB synthesis and PI3K/Akt activation. Either mechanism acting alone can produce pLTF in normal rats. Both intrathecal siBDNF (targeting BDNF mRNA) and UO126 (MEK/ERK inhibitor) blocked pLTF in wild-type and SOD1G93A rats, confirming that the predominant mechanism of pLTF is the Q pathway. In contrast, intrathecal siTrkB (targeting TrkB mRNA) or PI828 (PI3K/Akt inhibitor) failed to block moderate AIH-induced pLTF in SOD1G93A or wild-type rats, demonstrating that the S pathway does not contribute to pLTF in SOD1G93A or wild-type rats. Thus, enhanced pLTF in SOD1G93A rats arises from increased Q-pathway contributions.
Paper: Mechanisms of Enhanced Phrenic Long-Term Facilitation in SOD1G93A Rats. Nicole L. Nichols, et al. J Neurosci. 2017 Jun 14;37(24):5834-5845. PMC5473203, Figure 7
Pathway figure: Working model of enhanced phrenic pLTF in end-stage SOD1G93A rats
